Coenzyme A biosynthesis in Escherichia coli O6:K15:H31 (strain 536 / UPEC)

Class: Cofactor biosynthesis

Sub-pathway: CoA from (R)-pantothenate
Step 1 of 5: Pantothenate kinase, gene coaA (ECP_4188), UniProt Q0TA86, EC 2.7.1.33
  (R)-pantothenate + ATP = (R)-4'-phosphopantothenate + ADP + H(+) [RHEA:16373]
  Location: Cytoplasm
  Evidence for the pathway: by sequence model
Step 4 of 5: Phosphopantetheine adenylyltransferase, gene coaD (ECP_3732), UniProt Q0TBH5, EC 2.7.7.3
  (R)-4'-phosphopantetheine + ATP + H(+) = 3'-dephospho-CoA + diphosphate [RHEA:19801]
  Cofactors: Mg(2+)
  Location: Cytoplasm
  Function: Reversibly transfers an adenylyl group from ATP to 4'-phosphopantetheine, yielding dephospho-CoA (dPCoA) and pyrophosphate.
  Evidence for the pathway: by sequence model
